Organism: Mycobacterium tuberculosis (strain KZN 1435 / MDR)

Member: Fructose-1,6-bisphosphatase class 2, gene glpX (TBMG_02885), UniProt C6DV63, EC 3.1.3.11
  beta-D-fructose 1,6-bisphosphate + H2O = beta-D-fructose 6-phosphate + phosphate [RHEA:11064]
  Cofactors: Mn(2+)
  Location: Cytoplasm
  Function: Catalyzes the hydrolysis of fructose 1,6-bisphosphate to fructose 6-phosphate.

Pathway: gluconeogenesis (carbohydrate biosynthesis) in Mycobacterium tuberculosis (strain KZN 1435 / MDR).
